SynGO synapse annotation of Cpsf2
GO-CAM causal activity model. Organism: Mus musculus.
Rationale: Fig.1: "Immunolocalization of polyadenylation/translation factors in dendrites of cultured hippocampal neurons" - "Cultures of rat primary hippocampal neurons were probed with antibodies directed against PAP, the 100 kDa subunit of CPSF (CPSF100), Aurora, maskin and eIF4E (all of the antibodies have been used previously for immunolocalization; Hodgman et al., 2001), as well as those against synaptophysin and αCaMKII, which serve as synaptic markers. Figure 1A shows that immunoreactivity for all these polyadenylation/translation factors was evident in the cell body, and in some cases was distributed as puncta along the dendrites, which is similar to that observed for CPEB (Wu et al., 1998). " Fig.2: "Identification of polyadenylation/translation factors at the postsynaptic density (PSD)" - " All the other polyadenylation/translation factors were detected in the PSD, although only Aurora and maskin were enriched in that fraction (Figure 2A). Because PAP, CPSF100 and eIF4E are known to function in other regions of neurons, their lack of enrichment in the PSD was an expected result.". Experimental description: - "Cultures of rat hippocampal neurons were..." - "PSD fractions were prepared from 3-week-old mouse brain as ..."

Annotated activities:
1. activity of Cpsf2 [cell fractionation, cell-based assay, confocal microscopy, immunodetection assay, qualitative western immunoblotting: PMID 11980711]
   occurs in: postsynapse (part of glutamatergic synapse (part of hippocampal formation)) [PMID 11980711]

Gene products: Cpsf2